TIM22 (SGD:S000002376)
GO-CAM causal activity model. Organism: Saccharomyces cerevisiae S288C.

Annotated activities:
- TIM22 acts in protein insertion into mitochondrial inner membrane [mutant phenotype: PMID 8955274]
- TIM22 has obsolete mitochondrion targeting sequence binding [direct assay: PMID 11864609]
- TIM22 has transmembrane protein transporter activity [direct assay: PMID 11864609]
Other statements:
- TIM22 (located in mitochondrion) [high throughput direct assay: PMID 24769239]
- TIM22 (part of TIM22 mitochondrial import inner membrane insertion complex) [direct assay: PMID 10637294]